Pathway figure: Drug resistance in targeted cancer therapies with RAF inhibitors
Paper: Drug resistance in targeted cancer therapies with RAF inhibitors. Ufuk Degirmenci, et al. Cancer Drug Resist. 2021;4(3):665-683. PMC9094075, F1
Text mining of the figure suggests these Homo sapiens genes: EGF, EGFR, GRB2, BRAF
Text mining of the figure suggests these Mus musculus genes: Egf, Egfr, Grb2, Braf, ras

Caption: The regulatory mechanism of RAS/RAF/MEK/ERK signaling pathway. RAF and MEK exist as heterodimers in cytosol of quiescent cells (A). Upon Ras activation, these heterodimers are recruited to the plasma membrane where they form transient tetramers through side-to-side dimerization of RAF. Further, this side-to-side RAF dimerization activates RAF themselves and also loosens RAF/MEK heterodimers, which facilitate the MEK dimerization on the surface of RAF dimer. Subsequently, active RAF dimer phosphorylates MEK dimer docking on its surface or promotes intra-dimer MEK transphosphorylation. Thereafter, active MEK dimer docking on RAF dimer or released from RAF dimer phosphorylates and activates ERK. Since, unlike BRAF, CRAF and ARAF do not heterodimerize with MEK in inactive state, how MEK is delivered to CRAF and ARAF for activation remains unknown in current studies (B). EGF: Epidermal growth factor; RBD: RAS binding domain.
